Organism: Homo sapiens
Source: UniProt keyword, keyword

Members (10):
1. FETUB, LXN, NGF, SPOCK3, TIMP1, TIMP2, TIMP3, TIMP4, WFIKKN1, WFIKKN2

Category: Metalloprotease inhibitor